Data on one enzyme class from the literature (BRENDA) (part 4 of 19)

Substrates and products (continued):
- ATP + H2O + 1,13-bis[4'-(4H-chromen-4-on-2-yl)phenyl]-N-(benzyl)-1,4,10,13-tetraoxa-7-azatridecane/in -> ADP + phosphate + 1,13-bis[4'-(4H-chromen-4-on-2-yl)phenyl]-N-(benzyl)-1,4,10,13-tetraoxa-7-azatridecane/out; Homo sapiens [Chan 2012]
- ATP + H2O + 17beta-estradiol 17-(beta-D-glucuronide)/in -> ADP + phosphate + 17beta-estradiol 17-(beta-D-glucuronide)/out; Homo sapiens, Macaca fascicularis [Yasunaga 2008, Conseil 2009]
- ATP + H2O + 17beta-glucuronosyl oestradiol/in -> ADP + phosphate + 17beta-glucuronosyl oestradiol/out; Homo sapiens [Lee 2004]
- ATP + H2O + 2',3'-dideoxycytidine/in -> ADP + phosphate + 2',3'-dideoxycytidine/out; Homo sapiens [Hopper-Borge 2009]
- ATP + H2O + 2',7'-bis(carboxyethyl)-5(6)-carboxyfluorescein/in -> ADP + phosphate + 2',7'-bis(carboxyethyl)-5(6)-carboxyfluorescein/out; Homo sapiens [Wesolowska 2010]
- ATP + H2O + 2',7'-bis-(2-carboxyethyl)-5,6-carboxylfluoresceinacetoxymethyl ester/in -> ADP + phosphate + 2',7'-bis-(2-carboxyethyl)-5,6-carboxylfluoresceinacetoxymethyl ester/out (YdaG/YdbA heterodimer); Lactococcus lactis, Lactococcus lactis MG1363 [Lubelski 2004]
- ATP + H2O + 2',7'-bis-(3-carboxyethyl)-5-carboxyfluorescein/in -> ADP + phosphate + 2',7'-bis-(3-carboxyethyl)-5-carboxyfluorescein/out (fluorescent substrate); Homo sapiens [Wesolowska 2009]
- ATP + H2O + 2',7'-bis-(3-carboxyethyl)-6-carboxyfluorescein/in -> ADP + phosphate + 2',7'-bis-(3-carboxyethyl)-6-carboxyfluorescein/out (fluorescent substrate); Homo sapiens [Wesolowska 2009]
- ATP + H2O + 2'-(4-ethoxyphenyl)-5-(4-methyl-1-piperazinyl)-2,5'-bis-1H-benzimidazole/in -> ADP + phosphate + 2'-(4-ethoxyphenyl)-5-(4-methyl-1-piperazinyl)-2,5'-bis-1H-benzimidazole/out (Hoechst 33342); Bacillus subtilis, Lactococcus lactis, Lactococcus lactis NZ9000, Homo sapiens [Steinfels 2004, Reuter 2003, Al-Shawi 2003]
- ATP + H2O + 2'-(4-ethoxyphenyl)-5-(4-methyl-1-piperazinyl)-2,5'-bis-1H-benzimidazole/in -> ADP + phosphate + 2'-(4-ethoxyphenyl)-5-(4-methyl-1-piperazinyl)-2,5'-bis-1H-benzimidazole/out (Hoechst 33342 binding site, proximity of bound Hoechst 33342 to the ATPase catalytic sites places the drug binding site of P-glycoprotein within the cytoplasmic membrane leaflet, Cys-428 and Cys-1071 are within the catalytic sites of Pgp, one within each of the Walker A motifs of the nucleotide binding folds, mechanism); Cricetulus griseus [Qu 2002]
- ATP + H2O + 2'-(4-ethoxyphenyl)-5-(4-methyl-1-piperazinyl)-2,5'-bis-1H-benzimidazole/in -> ADP + phosphate + 2'-(4-ethoxyphenyl)-5-(4-methyl-1-piperazinyl)-2,5'-bis-1H-benzimidazole/out (Hoechst 33342, ABC transporter YvcC); Bacillus subtilis [Steinfels 2002]
- ATP + H2O + 2'-(4-ethoxyphenyl)-5-(4-methyl-1-piperazinyl)-2,5'-bis-1H-benzimidazole/in -> ADP + phosphate + 2'-(4-ethoxyphenyl)-5-(4-methyl-1-piperazinyl)-2,5'-bis-1H-benzimidazole/out (Hoechst 33342, YdaG/YdbA heterodimer); Lactococcus lactis, Lactococcus lactis MG1363 [Lubelski 2004]
- ATP + H2O + 2'-(4-ethoxyphenyl)-5-(4-methyl-1-piperazinyl)-2,5'-bis-1H-benzimidazole/in -> ADP + phosphate + 2'-(4-ethoxyphenyl)-5-(4-methyl-1-piperazinyl)-2,5'-bis-1H-benzimidazole/out (Hoechst 33342, half-ABC transporter BmrA, Glu-504, adjacent to the Walker-B motif, is the catalytic base for ATP hydrolysis); Bacillus subtilis [Orelle 2003]
- ATP + H2O + 2,3,5-triphenylterazolium chloride[side 1] -> ADP + phosphate + 2,3,5-triphenylterazolium chloride[side 2]; Saccharomyces cerevisiae, Saccharomyces cerevisiae BY4741 [Dou 2016]
- ATP + H2O + 2,4-dinitrophenyl-S-glutathione[side 1] -> ADP + phosphate + 2,4-dinitrophenyl-S-glutathione[side 2]; Homo sapiens, Rattus norvegicus [Tocchetti 2016]
- ATP + H2O + 2,5-dimethoxy-4-iodoamphetamine/in -> ADP + phosphate + 2,5-dimethoxy-4-iodoamphetamine/out; Homo sapiens [Meyer 2013]
- ATP + H2O + 2,7-bis-(2-carboxyethyl)-5-(and-6)-carboxyfluorescein acetoxymethyl ester[side 1] -> ADP + phosphate + 2,7-bis-(2-carboxyethyl)-5-(and-6)-carboxyfluorescein acetoxymethyl ester[side 2]; Homo sapiens [Revalde 2015]
- ATP + H2O + 2-amino-1-methyl-6-phenylimidazo[4,5-b]pyridine[side 1] -> ADP + phosphate + 2-amino-1-methyl-6-phenylimidazo[4,5-b]pyridine[side 2]; Homo sapiens, Rattus norvegicus [Horsey 2016, Tocchetti 2016]
- ATP + H2O + 3,3'-dihexyloxacarbocyanine iodide/in -> ADP + phosphate + 3,3'-dihexyloxacarbocyanine iodide/out; Candida albicans, Candida albicans AK100 [BRENDA reference 733389]
- ATP + H2O + 3,4-methylenedioxy-alpha-ethylphenethylamine/in -> ADP + phosphate + 3,4-methylenedioxy-alpha-ethylphenethylamine/out; Homo sapiens [Meyer 2013]
- ATP + H2O + 4-aminohippurate[side 1] -> ADP + phosphate + 4-aminohippurate[side 2] (substrate for MPR2); Homo sapiens [Chen 2016]
- ATP + H2O + 4-N-(2'-methoxystyryl)-thiosemicarbazone/in -> ADP + phosphate + 4-N-(2'-methoxystyryl)-thiosemicarbazone/out; Trypanosoma cruzi, Trypanosoma cruzi Y [Campos 2013]
- ATP + H2O + 4-nitroquinoline-1-oxide/in -> ADP + phosphate + 4-nitroquinoline-1-oxide/out (substrate for Snq2p); Saccharomyces cerevisiae [Tsujimoto 2015]
- ATP + H2O + 5-fluorouracil[side 1] -> ADP + phosphate + 5-fluorouracil[side 2] (substrate for ABCB1); Homo sapiens [Beretta 2017]
- ATP + H2O + 5-fluorouracil[side 1] -> ADP + phosphate + 5-fluorouracil[side 2] (substrate for P-glycoprotein); Homo sapiens [Chen 2016]
- ATP + H2O + 6-thioguanine[side 1] -> ADP + phosphate + 6-thioguanine[side 2] (substrate for ABCC4); Homo sapiens [Beretta 2017]
- ATP + H2O + 7-aminoactinomycin D/in -> ADP + phosphate + 7-aminoactinomycin D/out; Bacillus subtilis [Steinfels 2004]
- ATP + H2O + 9-hydroxyrisperidone/in -> ADP + phosphate + 9-hydroxyrisperidone/out; Mus musculus, Homo sapiens [Feng 2008]
- ATP + H2O + [1,2,6,7-3H(N)]dehydroepiandrosterone-3-sulfate/in -> ADP + phosphate + [1,2,6,7-3H(N)]dehydroepiandrosterone-3-sulfate/out; Homo sapiens [Lee 2004]
- ATP + H2O + acitretin/in -> ADP + phosphate + acitretin/out; Homo sapiens [Chang 2006]
- ATP + H2O + acridine orange[side 1] -> ADP + phosphate + acridine orange[side 2] (substrate for P-glycoprotein); Homo sapiens [Arana 2017]
- ATP + H2O + acriflavine [side 1] -> ADP + phosphate + acriflavine[side 2]; Enterococcus faecalis, Enterococcus faecalis 4205 [Huerlimann 2016]
- ATP + H2O + actinomycin D/in -> ADP + phosphate + actinomycin D/out; Caenorhabditis elegans [Jin 2012]
- ATP + H2O + actinomycin D[side 1] -> ADP + phosphate + actinomycin D[side 2]; Bos taurus, Homo sapiens [Johnson 2017, Pan 2016]
- ATP + H2O + actinomycin D[side 1] -> ADP + phosphate + actinomycin D[side 2] (substrate for ABCB1); Homo sapiens [Beretta 2017]
- ATP + H2O + actinomycin D[side 1] -> ADP + phosphate + actinomycin D[side 2] (substrate for P-glycoprotein); Homo sapiens [Chen 2016]
- ATP + H2O + adevovir[side 1] -> ADP + phosphate + adevovir[side 2] (substrate for MPR2); Homo sapiens [Chen 2016]
- ATP + H2O + aflatoxin B[side 1] -> ADP + phosphate + aflatoxin B[side 2] (substrate for MRP1); Homo sapiens [Arana 2017]
- ATP + H2O + amiodarone[side 1] -> ADP + phosphate + amiodarone[side 2] (substrate for P-glycoprotein); Homo sapiens [Chen 2016, Arana 2017]
- ATP + H2O + ampicillin[side 1] -> ADP + phosphate + ampicillin[side 2] (substrate for MPR2); Homo sapiens [Chen 2016]
- ATP + H2O + amprenavir[side 1] -> ADP + phosphate + amprenavir[side 2] (substrate for P-glycoprotein); Homo sapiens [Chen 2016]
- ATP + H2O + anisomycin/in -> ADP + phosphate + anisomycin/out; Candida albicans [Puri 2009]
- ATP + H2O + anisomycin/in -> ADP + phosphate + anisomycin/out (recombinant Cdr1p); Candida albicans [Jha 2004]
- ATP + H2O + arsenite[side 1] -> ADP + phosphate + arsenite[side 2] (substrate for MRP1); Homo sapiens [Arana 2017]
- ATP + H2O + asimadoline[side 1] -> ADP + phosphate + asimadoline[side 2] (substrate for P-glycoprotein); Homo sapiens [Chen 2016]
- ATP + H2O + azacytidine[side 1] -> ADP + phosphate + azacytidine[side 2] (substrate for ABCC4); Homo sapiens [Beretta 2017]
- ATP + H2O + azidopine[side 1] -> ADP + phosphate + azidopine[side 2] (substrate for P-glycoprotein); Homo sapiens [Chen 2016, Arana 2017]
- ATP + H2O + azidothymidine[side 1] -> ADP + phosphate + azidothymidine[side 2] (substrate for BCRP); Homo sapiens [Chen 2016]
- ATP + H2O + azithromycin[side 1] -> ADP + phosphate + azithromycin[side 2] (substrate for MPR2); Homo sapiens [Chen 2016]
- ATP + H2O + BCECF-acetoxymethylester[side 1] -> ADP + phosphate + BCECF-acetoxymethylester[side 2] (substrate for P-glycoprotein); Homo sapiens [Chen 2016]
- ATP + H2O + bepridil[side 1] -> ADP + phosphate + bepridil[side 2] (substrate for P-glycoprotein); Homo sapiens [Chen 2016]
- ATP + H2O + beta-estradiol 17-beta-D-glucuronide/in -> ADP + phosphate + beta-estradiol 17-beta-D-glucuronide/out; Drosophila melanogaster [Szeri 2009]
- ATP + H2O + beta-estradiol/in -> ADP + phosphate + beta-estradiol/out; Candida albicans [Puri 2009]
- ATP + H2O + bilirubin[side 1] -> ADP + phosphate + bilirubin[side 2] (substrate for MRP1); Homo sapiens [Arana 2017]
- ATP + H2O + bisantrene[side 1] -> ADP + phosphate + bisantrene[side 2] (substrate for P-glycoprotein); Homo sapiens [Chen 2016]
- ATP + H2O + Bodipy-verapamil/in -> ADP + phosphate + Bodipy-verapamil/out; Homo sapiens [Zolnerciks 2014]
- ATP + H2O + bodipy-vinblastine/in -> ADP + phosphate + bodipy-vinblastine/out; Bacillus subtilis [Steinfels 2004]
- ATP + H2O + buspirone/in -> ADP + phosphate + buspirone/out; Mus musculus, Homo sapiens [Feng 2008]
- ATP + H2O + C12E08/in -> ADP + phosphate + C12E08/out; Homo sapiens [Nervi 2010]
- ATP + H2O + caffeine/in -> ADP + phosphate + caffeine/out (Snq2p is a more functional transporter of caffeine than Pdr5p in yeast cells); Saccharomyces cerevisiae [Tsujimoto 2015]
- ATP + H2O + calcein acetoxymethylester/in -> ADP + phosphate + calcein acetoxymethylester/out; Homo sapiens [Dong 2009]
- ATP + H2O + calcein acetoxymethylester[side 1] -> ADP + phosphate + calcein acetoxymethylester[side 2] (substrate for P-glycoprotein); Homo sapiens [Chen 2016]
- ATP + H2O + calcein-acetoxymethylester[side 1] -> ADP + phosphate + calcein-acetoxymethylester[side 2] (substrate for P-glycoprotein); Homo sapiens [Chen 2016]
- ATP + H2O + calcein/in -> ADP + phosphate + calcein/out; Drosophila melanogaster, Homo sapiens [Szeri 2009, Gannon 2009, Eng 2010, Ebert 2012]
- ATP + H2O + calcein[side 1] -> ADP + phosphate + calcein[side 2]; Homo sapiens, Mus musculus [Revalde 2015, Esser 2017]
- ATP + H2O + calcein[side 1] -> ADP + phosphate + calcein[side 2] (substrate for MRP1); Homo sapiens [Arana 2017]
- ATP + H2O + calphostin C[side 1] -> ADP + phosphate + calphostin C[side 2] (substrate for P-glycoprotein); Homo sapiens [Arana 2017]
- ATP + H2O + carboxydichlorofluorescein/in -> ADP + phosphate + carboxydichlorofluorescein/out; Drosophila melanogaster [Szeri 2009]
- ATP + H2O + cefodizime[side 1] -> ADP + phosphate + cefodizime[side 2] (substrate for MPR2); Homo sapiens [Chen 2016]
- ATP + H2O + cefoperazone[side 1] -> ADP + phosphate + cefoperazone[side 2] (substrate for P-glycoprotein); Homo sapiens [Chen 2016]
- ATP + H2O + ceftriaxone[side 1] -> ADP + phosphate + ceftriaxone[side 2] (substrate for MPR2); Homo sapiens [Chen 2016]
- ATP + H2O + ceftriaxone[side 1] -> ADP + phosphate + ceftriaxone[side 2] (substrate for P-glycoprotein); Homo sapiens [Chen 2016]
- ATP + H2O + cerivastatin[side 1] -> ADP + phosphate + cerivastatin[side 2] (substrate for BCRP); Homo sapiens [Chen 2016]
- ATP + H2O + chenodeoxycholic acid[side 1] -> ADP + phosphate + chenodeoxycholic acid[side 2]; Clonorchis sinensis [Dai 2017a]
- ATP + H2O + chlorambucil[side 1] -> ADP + phosphate + chlorambucil[side 2] (substrate for P-glycoprotein); Homo sapiens [Chen 2016]
- ATP + H2O + chlorpromazine/in -> ADP + phosphate + chlorpromazine/out; Mus musculus, Homo sapiens [Feng 2008]
- ATP + H2O + chlorpromazine[side 1] -> ADP + phosphate + chlorpromazine[side 2] (substrate for P-glycoprotein); Homo sapiens [Chen 2016]
- ATP + H2O + cholesterol/in -> ADP + phosphate + cholesterol/out (P-gp may actively mediate cholesterol redistribution in the cell membrane, in the absence of substrates P-gp exhibits an apparently futile, basal ATPase activity, which is tightly dependent on the presence of cholesterol in the membrane by using native membrane vesicles containing high amounts of P-gp); Homo sapiens [Garrigues 2002]
- ATP + H2O + cholic acid[side 1] -> ADP + phosphate + cholic acid[side 2]; Clonorchis sinensis [Dai 2017a]
- ATP + H2O + chrysin[side 1] -> ADP + phosphate + chrysin[side 2] (substrate for BCRP); Homo sapiens [Chen 2016]
- ATP + H2O + cidofovir[side 1] -> ADP + phosphate + cidofovir[side 2] (substrate for MPR2); Homo sapiens [Chen 2016]
- ATP + H2O + cimetidine[side 1] -> ADP + phosphate + cimetidine[side 2]; Homo sapiens [Horsey 2016]
- ATP + H2O + cimetidine[side 1] -> ADP + phosphate + cimetidine[side 2] (substrate for P-glycoprotein); Homo sapiens [Chen 2016]
- ATP + H2O + ciprofloxacin[side 1] -> ADP + phosphate + ciprofloxacin[side 2]; Enterococcus faecalis, Enterococcus faecalis 4205, Streptococcus pneumoniae [Huerlimann 2016, Orelle 2018]
- ATP + H2O + ciprofloxacin[side 1] -> ADP + phosphate + ciprofloxacin[side 2] (substrate for BCRP); Homo sapiens [Chen 2016]
- ATP + H2O + cisplatin[side 1] -> ADP + phosphate + cisplatin[side 2] (substrate for P-glycoprotein and MPR2); Homo sapiens [Chen 2016]
- ATP + H2O + citalopram/in -> ADP + phosphate + citalopram/out; Mus musculus, Homo sapiens [Feng 2008]
- ATP + H2O + clarithromycin[side 1] -> ADP + phosphate + clarithromycin[side 2] (substrate for P-glycoprotein); Homo sapiens [Chen 2016]
- ATP + H2O + clorambucil[side 1] -> ADP + phosphate + clorambucil[side 2] (substrate for MRP1); Homo sapiens [Arana 2017]
- ATP + H2O + clotrimazole/in -> ADP + phosphate + clotrimazole/out; Saccharomyces cerevisiae [Golin 2015]
- ATP + H2O + clotrimazole/in -> ADP + phosphate + clotrimazole/out (substrate for Pdr5p); Saccharomyces cerevisiae [Tsujimoto 2015]
- ATP + H2O + colchicine/in -> ADP + phosphate + colchicine/out; Cricetulus griseus, Homo sapiens [Lu 2001, Al-Shawi 2003, Sato 2009, Eng 2010]
- ATP + H2O + colchicine[side 1] -> ADP + phosphate + colchicine[side 2]; Homo sapiens [Pan 2016]
- ATP + H2O + colchicine[side 1] -> ADP + phosphate + colchicine[side 2] (substrate for P-glycoprotein); Homo sapiens [Chen 2016, Arana 2017]
- ATP + H2O + cyclic guanosine monophosphate/in -> ADP + phosphate + cyclic guanosine monophosphate/out; Homo sapiens [Wittgen 2012]
- ATP + H2O + cyclobenzaprine/in -> ADP + phosphate + cyclobenzaprine/out; Mus musculus, Homo sapiens [Feng 2008]
- ATP + H2O + cycloheximide /in -> ADP + phosphate + cycloheximide /out; Candida albicans [Puri 2009]
- ATP + H2O + cycloheximide/in -> ADP + phosphate + cycloheximide/out; Candida albicans, Candida albicans AK100 [BRENDA reference 733389]
- ATP + H2O + cycloheximide/in -> ADP + phosphate + cycloheximide/out (recombinant Cdr1p); Candida albicans [Jha 2004]
- ATP + H2O + cycloheximide[side 1] -> ADP + phosphate + cycloheximide[side 2]; Saccharomyces cerevisiae, Saccharomyces cerevisiae BY4741 [Dou 2016]
- ATP + H2O + cyclophosphamide[side 1] -> ADP + phosphate + cyclophosphamide[side 2] (substrate for MRP1); Homo sapiens [Arana 2017]
- ATP + H2O + cyclosporin A[side 1] -> ADP + phosphate + cyclosporin A[side 2] (substrate for P-glycoprotein and BCRP); Homo sapiens [Chen 2016]
- ATP + H2O + cyclosporin H[side 1] -> ADP + phosphate + cyclosporin H[side 2] (substrate for P-glycoprotein); Homo sapiens [Chen 2016]
- ATP + H2O + cyclosporine A/in -> ADP + phosphate + cyclosporine A/out; Homo sapiens [Eng 2010]
- ATP + H2O + cyclosporine A[side 1] -> ADP + phosphate + cyclosporine A[side 2]; Mus musculus, Homo sapiens [Esser 2017, Enright 2018]
- ATP + H2O + cyclosporine[side 1] -> ADP + phosphate + cyclosporine[side 2] (substrate for P-glycoprotein); Homo sapiens [Arana 2017]
- ATP + H2O + cytarabine/in -> ADP + phosphate + cytarabine/out; Homo sapiens [Hopper-Borge 2009]
- ATP + H2O + cytarabine[side 1] -> ADP + phosphate + cytarabine[side 2]; Homo sapiens [Beretta 2017]
- ATP + H2O + cytarabine[side 1] -> ADP + phosphate + cytarabine[side 2] (substrate for ABCC10); Homo sapiens [Beretta 2017]
- ATP + H2O + cytarabine[side 1] -> ADP + phosphate + cytarabine[side 2] (substrate for P-glycoprotein); Homo sapiens [Chen 2016]
- ATP + H2O + darunavir/in -> ADP + phosphate + darunavir/out; Mus musculus [Holmstock 2010]
- ATP + H2O + daunomycin/in -> ADP + phosphate + daunomycin/out; Lactococcus lactis, Lactococcus lactis NZ9000, Homo sapiens [Reuter 2003, Namanja 2009]
- ATP + H2O + daunomycin/in -> ADP + phosphate + daunomycin/out (YdaG/YdbA heterodimer); Lactococcus lactis, Lactococcus lactis MG1363 [Lubelski 2004]
- ATP + H2O + daunomycin[side 1] -> ADP + phosphate + daunomycin[side 2]; Homo sapiens [Horsey 2016]
- ATP + H2O + daunorubicin/in -> ADP + phosphate + daunorubicin/out; Homo sapiens, Cricetulus griseus, Mus musculus [Wang 2001, Eckford 2008, Hopper-Borge 2009, Jimenez-Alonso 2008, Yang 2008, Zeinyeh 2010, Arnaud 2010, Nabekura 2010, Nervi 2010, Swartz 2014]
- ATP + H2O + daunorubicin[side 1] -> ADP + phosphate + daunorubicin[side 2]; Enterococcus faecalis, Enterococcus faecalis 4205, Homo sapiens [Huerlimann 2016, Horsey 2016, Pan 2016]
- ATP + H2O + daunorubicin[side 1] -> ADP + phosphate + daunorubicin[side 2] (substrate for BCRP); Homo sapiens [Arana 2017]
- ATP + H2O + daunorubicin[side 1] -> ADP + phosphate + daunorubicin[side 2] (substrate for P-glycoprotein); Homo sapiens [Arana 2017]
- ATP + H2O + daunorubicin[side 1] -> ADP + phosphate + daunorubicin[side 2] (substrate for P-glycoprotein and BCRP); Homo sapiens [Chen 2016]
- ATP + H2O + dehydroepiandrosterone sulfate[side 1] -> ADP + phosphate + dehydroepiandrosterone sulfate[side 2] (substrate for MRP1); Homo sapiens [Arana 2017]
- ATP + H2O + dehydroepiandrosterone-3-sulfate/in -> ADP + phosphate + dehydroepiandrosterone-3-sulfate/out; Homo sapiens [Lee 2004]
- ATP + H2O + delavirdine[side 1] -> ADP + phosphate + delavirdine[side 2] (substrate for BCRP); Homo sapiens [Chen 2016]
- ATP + H2O + deoxycholic acid[side 1] -> ADP + phosphate + deoxycholic acid[side 2]; Clonorchis sinensis [Dai 2017a]
- ATP + H2O + deoxycorticosterone/in -> ADP + phosphate + deoxycorticosterone/out; Cricetulus griseus [Laberge 2014]
- ATP + H2O + dexamethasone/in -> ADP + phosphate + dexamethasone/out; Rattus norvegicus [Booth-Genthe 2006]
- ATP + H2O + diazepam/in -> ADP + phosphate + diazepam/out; Mus musculus, Homo sapiens [Feng 2008]
- ATP + H2O + diclofenac/in -> ADP + phosphate + diclofenac/out (substrate of BCRP, but not of P-gp and MDR1); Homo sapiens [Lagas 2009]
- ATP + H2O + digitonin[side 1] -> ADP + phosphate + digitonin[side 2]; Bos taurus [Johnson 2017]
- ATP + H2O + digoxin/in -> ADP + phosphate + digoxin/out; Homo sapiens [Bachmakov 2006, Sato 2009, Jutabha 2010, Tachibana 2009]
- ATP + H2O + digoxin[side 1] -> ADP + phosphate + digoxin[side 2] (substrate for P-glycoprotein); Homo sapiens [Chen 2016]
- ATP + H2O + diltiazem/in -> ADP + phosphate + diltiazem/out; Homo sapiens [Nervi 2010]
- ATP + H2O + diltiazem[side 1] -> ADP + phosphate + diltiazem[side 2] (substrate for P-glycoprotein); Homo sapiens [Chen 2016]
- ATP + H2O + dinitrophenyl[side 1] -> ADP + phosphate + dinitrophenyl[side 2] (substrate for MRP1); Homo sapiens [Arana 2017]
- ATP + H2O + dipyridamole[side 1] -> ADP + phosphate + dipyridamole[side 2] (substrate for P-glycoprotein); Homo sapiens [Arana 2017]
- ATP + H2O + docetaxel/in -> ADP + phosphate + docetaxel/out; Homo sapiens [Hopper-Borge 2009, Lagas 2009]
- ATP + H2O + docetaxel[side 1] -> ADP + phosphate + docetaxel[side 2] (substrate for P-glycoprotein); Homo sapiens [Chen 2016]
- ATP + H2O + dodecyloctaglycol/in -> ADP + phosphate + dodecyloctaglycol/out; Mus musculus [Li-Blatter 2009]
- ATP + H2O + doxorubicin/in -> ADP + phosphate + doxorubicin/out; Bacillus subtilis, Homo sapiens, Streptomyces peucetius [Steinfels 2004, Fong 2008, Grant 2008, Yang 2008, Ali 2009, Namanja 2009, Wei 2011, Wesolowska 2010, Eng 2010, Swartz 2014, Li 2014, Chan 2012]

Enzyme: EC 7.6.2.2: ABC-type xenobiotic transporter.

References:
[Qu 2002] Qu, Q.; Sharom, F.J. Proximity of bound Hoechst 33342 to the ATPase catalytic sites places the drug binding site of P-glycoprotein within the cytoplasmic membrane leaflet (2002), Biochemistry, 41, 4744-4752.
[Steinfels 2004] Steinfels, E.; Orelle, C.; Fantino, J.R.; Dalmas, O.; Rigaud, J.L.; Denizot, F.; Di Pietro, A.; Jault, J.M. Characterization of YvcC (BmrA), a multidrug ABC transporter constitutively expressed in Bacillus subtilis (2004), Biochemistry, 43, 7491-7502.
[Steinfels 2002] Steinfels, E.; Orelle, C.; Dalmas, O.; Penin, F.; Miroux, B.; Di Pietro, A.; Jault, J.M. Highly efficient over-production in E. coli of YvcC, a multidrug-like ATP-binding cassette transporter from Bacillus subtilis (2002), Biochim. Biophys. Acta, 1565, 1-5.
[Wang 2001] Wang, E.J.; Casciano, C.N.; Clement, R.P.; Johnson, W.W. Evaluation of the interaction of loratadine and desloratadine with P-glycoprotein (2001), Drug Metab. Dispos., 29, 1080-1083.
[Lu 2001] Lu, P.; Liu, R.; Sharom, F.J. Drug transport by reconstituted P-glycoprotein in proteoliposomes. Effect of substrates and modulators, and dependence on bilayer phase state (2001), Eur. J. Biochem., 268, 1687-1697.
[Jha 2004] Jha, S.; Dabas, N.; Karnani, N.; Saini, P.; Prasad, R. ABC multidrug transporter Cdr1p of Candida albicans has divergent nucleotide-binding domains which display functional asymmetry (2004), FEMS Yeast Res., 5, 63-72.
[Reuter 2003] Reuter, G.; Janvilisri, T.; Venter, H.; Shahi, S.; Balakrishnan, L.; van Veen, H.W. The ATP binding cassette multidrug transporter LmrA and lipid transporter MsbA have overlapping substrate specificities (2003), J. Biol. Chem., 278, 35193-35198.
[Orelle 2003] Orelle, C.; Dalmas, O.; Gros, P.; Di Pietro, A.; Jault, J.M. The conserved glutamate residue adjacent to the Walker-B motif is the catalytic base for ATP hydrolysis in the ATP-binding cassette transporter BmrA (2003), J. Biol. Chem., 278, 47002-47008.
[Al-Shawi 2003] Al-Shawi, M.K.; Polar, M.K.; Omote, H.; Figler, R.A. Transition state analysis of the coupling of drug transport to ATP hydrolysis by P-glycoprotein (2003), J. Biol. Chem., 278, 52629-52640.
[Lubelski 2004] Lubelski, J.; Mazurkiewicz, P.; van Merkerk, R.; Konings, W.N.; Driessen, A.J.M. ydaG and ydbA of Lactococcus lactis encode a heterodimeric ATP-binding cassette-type multidrug transporter (2004), J. Biol. Chem., 279, 34449-34455.
[Garrigues 2002] Garrigues, A.; Escargueil, A.E.; Orlowski, S. The multidrug transporter, P-glycoprotein, actively mediates cholesterol redistribution in the cell membrane (2002), Proc. Natl. Acad. Sci. USA, 99, 10347-10352.
[Bachmakov 2006] Bachmakov, I.; Werner, U.; Endress, B.; Auge, D.; Fromm, M.F. Characterization of beta-adrenoceptor antagonists as substrates and inhibitors of the drug transporter P-glycoprotein (2006), Fundam. Clin. Pharmacol., 20, 273-282.
[Booth-Genthe 2006] Booth-Genthe, C.L.; Louie, S.W.; Carlini, E.J.; Li, B.; Leake, B.F.; Eisenhandler, R.; Hochman, J.H.; Mei, Q.; Kim, R.B.; Rushmore, T.H.; Yamazaki, M. Development and characterization of LLC-PK1 cells containing Sprague-Dawley rat Abcb1a (Mdr1a): comparison of rat P-glycoprotein transport to human and mouse (2006), J. Pharmacol. Toxicol. Methods, 54, 78-89.
[Lee 2004] Lee, Y.M.; Cui, Y.; Koenig, J.; Risch, A.; Jaeger, B.; Drings, P.; Bartsch, H.; Keppler, D.; Nies, A.T. Identification and functional characterization of the natural variant MRP3-Arg1297His of human multidrug resistance protein 3 (MRP3/ABCC3) (2004), Pharmacogenetics, 14, 213-223.
[Chang 2006] Chang, C.; Bahadduri, P.M.; Polli, J.E.; Swaan, P.W.; Ekins, S. Rapid identification of P-glycoprotein substrates and inhibitors (2006), Drug Metab. Dispos., 34, 1976-1984.
[Feng 2008] Feng, B.; Mills, J.B.; Davidson, R.E.; Mireles, R.J.; Janiszewski, J.S.; Troutman, M.D.; de Morais, S.M. In vitro P-glycoprotein assays to predict the in vivo interactions of P-glycoprotein with drugs in the central nervous system (2008), Drug Metab. Dispos., 36, 268-275.
[Eckford 2008] Eckford, P.D.; Sharom, F.J. Interaction of the P-glycoprotein multidrug efflux pump with cholesterol: effects on ATPase activity, drug binding and transport (2008), Biochemistry, 47, 13686-13698.
[Puri 2009] Puri, N.; Gaur, M.; Sharma, M.; Shukla, S.; Ambudkar, S.V.; Prasad, R. The amino acid residues of transmembrane helix 5 of multidrug resistance protein CaCdr1p of Candida albicans are involved in substrate specificity and drug transport (2009), Biochim. Biophys. Acta, 1788, 1752-1761.
[Szeri 2009] Szeri, F.; Ilias, A.; Pomozi, V.; Robinow, S.; Bakos, E.; Varadi, A. The high turnover Drosophila multidrug resistance-associated protein shares the biochemical features of its human orthologues (2009), Biochim. Biophys. Acta, 1788, 402-409.
[Fong 2008] Fong, W.F.; Shen, X.L.; Globisch, C.; Wiese, M.; Chen, G.Y.; Zhu, G.Y.; Yu, Z.L.; Tse, A.K.; Hu, Y.J. Methoxylation of 3,4-aromatic side chains improves P-glycoprotein inhibitory and multidrug resistance reversal activities of 7,8-pyranocoumarin against cancer cells (2008), Bioorg. Med. Chem., 16, 3694-3703.
[Hopper-Borge 2009] Hopper-Borge, E.; Xu, X.; Shen, T.; Shi, Z.; Chen, Z.S.; Kruh, G.D. Human multidrug resistance protein 7 (ABCC10) is a resistance factor for nucleoside analogues and epothilone B (2009), Cancer Res., 69, 178-184.
[Dong 2009] Dong, X.; Mattingly, C.A.; Tseng, M.T.; Cho, M.J.; Liu, Y.; Adams, V.R.; Mumper, R.J. Doxorubicin and paclitaxel-loaded lipid-based nanoparticles overcome multidrug resistance by inhibiting P-glycoprotein and depleting ATP (2009), Cancer Res., 69, 3918-3926.
[Wesolowska 2009] Wesolowska, O.; Hendrich, A.B.; Laniapietrzak, B.; Wisniewski, J.; Molnar, J.; Ocsovszki, I.; Michalak, K. Perturbation of the lipid phase of a membrane is not involved in the modulation of MRP1 transport activity by flavonoids (2009), Cell. Mol. Biol. Lett., 14, 199-221.
[Grant 2008] Grant, C.E.; Gao, M.; DeGorter, M.K.; Cole, S.P.; Deeley, R.G. Structural determinants of substrate specificity differences between human multidrug resistance protein (MRP) 1 (ABCC1) and MRP3 (ABCC3) (2008), Drug Metab. Dispos., 36, 2571-2581.
[Lagas 2009] Lagas, J.S.; van der Kruijssen, C.M.; van de Wetering, K.; Beijnen, J.H.; Schinkel, A.H. Transport of diclofenac by breast cancer resistance protein (ABCG2) and stimulation of multidrug resistance protein 2 (ABCC2)-mediated drug transport by diclofenac and benzbromarone (2009), Drug Metab. Dispos., 37, 129-136.
[Yasunaga 2008] Yasunaga, M.; Takemura, M.; Fujita, K.; Yabuuchi, H.; Wada, M.; Eur. J. Pharm. Sci. 35, 326-334 (2008) Molecular cloning and functional characterization of cynomolgus monkey multidrug resistance-associated protein 2 (MRP2)
[Jimenez-Alonso 2008] Jimenez-Alonso, S.; Perez-Lomas, A.L.; Estevez-Braun, A.; Munoz Martinez, F.; Chavez Orellana, H.; Ravelo, A.G.; Gamarro, F.; Castanys, S.; Lopez, M. Bis-pyranobenzoquinones as a new family of reversal agents of the multidrug resistance phenotype mediated by P-glycoprotein in mammalian cells and the protozoan parasite Leishmania (2008), J. Med. Chem., 51, 7132-7143.
[Gannon 2009] Gannon, M.K.; Holt, J.J.; Bennett, S.M.; Wetzel, B.R.; Loo, T.W.; Bartlett, M.C.; Clarke, D.M.; Sawada, G.A.; Higgins, J.W.; Tombline, G.; Raub, T.J.; Detty, M.R. Rhodamine inhibitors of P-glycoprotein: an amide/thioamide switch for ATPase activity (2009), J. Med. Chem., 52, 3328-3341.
[Yang 2008] Yang, Z.; Wu, D.; Bui, T.; Ho, R.J. A novel human multidrug resistance gene MDR1 variant G571A (G191R) modulates cancer drug resistance and efflux transport (2008), J. Pharmacol. Exp. Ther., 327, 474-481.
[Conseil 2009] Conseil, G.; Rothnie, A.J.; Deeley, R.G.; Cole, S.P. Multiple roles of charged amino acids in cytoplasmic loop 7 for expression and function of the multidrug and organic anion transporter MRP1 (ABCC1) (2009), Mol. Pharmacol., 75, 397-406.
[Ali 2009] Ali, M.M.; Agha, F.G.; El-Sammad, N.M.; Hassan, S.K. Modulation of anticancer drug-induced P-glycoprotein expression by naringin (2009), Z. Naturforsch. C, 64, 109-116.
[Namanja 2009] Namanja, H.A.; Emmert, D.; Pires, M.M.; Hrycyna, C.A.; Chmielewski, J. Inhibition of human P-glycoprotein transport and substrate binding using a galantamine dimer (2009), Biochem. Biophys. Res. Commun., 388, 672-676.
[Li-Blatter 2009] Li-Blatter, X.; Nervi, P.; Seelig, A. Detergents as intrinsic P-glycoprotein substrates and inhibitors (2009), Biochim. Biophys. Acta, 1788, 2335-2344.
[Zeinyeh 2010] Zeinyeh, W.; Alameh, G.; Radix, S.; Grenot, C.; Dumontet, C.; Walchshofer, N. Design, synthesis and evaluation of progesterone-adenine hybrids as bivalent inhibitors of P-glycoprotein-mediated multidrug efflux (2010), Bioorg. Med. Chem. Lett., 20, 3165-3168.
[Wei 2011] Wei, N.; Sun, H.; Wang, F.; Liu, G. H1, a novel derivative of tetrandrine reverse P-glycoprotein-mediated multidrug resistance by inhibiting transport function and expression of P-glycoprotein (2011), Cancer Chemother. Pharmacol., 67, 1017-1025.
[Holmstock 2010] Holmstock, N.; Mols, R.; Annaert, P.; Augustijns, P. In situ intestinal perfusion in knockout mice demonstrates inhibition of intestinal P-glycoprotein by ritonavir causing increased darunavir absorption (2010), Drug Metab. Dispos., 38, 1407-1410.
[Wesolowska 2010] Wesolowska, O.; Wisniewski, J.; Sroda, K.; Krawczenko, A.; Bielawska-Pohl, A.; Paprocka, M.; Dus, D.; Michalak, K. 8-Prenylnaringenin is an inhibitor of multidrug resistance-associated transporters, P-glycoprotein and MRP1 (2010), Eur. J. Pharmacol., 644, 32-40.
[Sato 2009] Sato, T.; Kodan, A.; Kimura, Y.; Ueda, K.; Nakatsu, T.; Kato, H. Functional role of the linker region in purified human P-glycoprotein (2009), FEBS J., 276, 3504-3516.
[Arnaud 2010] Arnaud, O.; Koubeissi, A.; Ettouati, L.; Terreux, R.; Alame?, G.; Grenot, C.; Dumontet, C.; Di Pietro, A.; Paris, J.; Falson, P. Potent and Fully Noncompetitive Peptidomimetic Inhibitor of Multidrug Resistance P-Glycoprotein (2010), J. Med. Chem., 53, 6720-6729.
[Nabekura 2010] Nabekura, T.; Yamaki, T.; Hiroi, T.; Ueno, K.; Kitagawa, S. Inhibition of anticancer drug efflux transporter P-glycoprotein by rosemary phytochemicals (2010), Pharmacol. Res., 61, 259-263.
[Jutabha 2010] Jutabha, P.; Wempe, M.F.; Anzai, N.; Otomo, J.; Kadota, T.; Endou, H. Xenopus laevis oocytes expressing human P-glycoprotein: probing trans- and cis-inhibitory effects on [3H]vinblastine and [3H]digoxin efflux (2010), Pharmacol. Res., 61, 76-84.
[Tachibana 2009] Tachibana, T.; Kato, M.; Watanabe, T.; Mitsui, T.; Sugiyama, Y. Method for predicting the risk of drug-drug interactions involving inhibition of intestinal CYP3A4 and P-glycoprotein (2009), Xenobiotica, 39, 430-443.
[Wittgen 2012] Wittgen, H.G.; van den Heuvel, J.J.; Krieger, E.; Schaftenaar, G.; Russel, F.G.; Koenderink, J.B. Phenylalanine 368 of multidrug resistance-associated protein 4 (MRP4/ABCC4) plays a crucial role in substrate-specific transport activity (2012), Biochem. Pharmacol., 84, 366-373.
[Eng 2010] Eng, K.T.; Berdis, A.J. A novel non-natural nucleoside that influences P-glycoprotein activity and mediates drug resistance (2010), Biochemistry, 49, 1640-1648.
[Nervi 2010] Nervi, P.; Li-Blatter, X.; Aanismaa, P.; Seelig, A. P-glycoprotein substrate transport assessed by comparing cellular and vesicular ATPase activity (2010), Biochim. Biophys. Acta, 1798, 515-525.
[Laberge 2014] Laberge, R.M.; Ambadipudi, R.; Georges, E. P-glycoprotein mediates the collateral sensitivity of multidrug resistant cells to steroid hormones (2014), Biochem. Biophys. Res. Commun., 447, 574-579.
[Golin 2015] Golin, J.; Ambudkar, S.V. The multidrug transporter Pdr5 on the 25th anniversary of its discovery: an important model for the study of asymmetric ABC transporters (2015), Biochem. J., 467, 353-363.
[BRENDA reference 733389] BRENDA reference 733389 
[Tsujimoto 2015] Tsujimoto, Y.; Shimizu, Y.; Otake, K.; Nakamura, T.; Okada, R.; Miyazaki, T.; Watanabe, K. Multidrug resistance transporters Snq2p and Pdr5p mediate caffeine efflux in Saccharomyces cerevisiae (2015), Biosci. Biotechnol. Biochem., 79, 1103-1110.
[Swartz 2014] Swartz, D.J.; Mok, L.; Botta, S.K.; Singh, A.; Altenberg, G.A.; Urbatsch, I.L. Directed evolution of P-glycoprotein cysteines reveals site-specific, non-conservative substitutions that preserve multidrug resistance (2014), Biosci. Rep., 34, e00116.
[Zolnerciks 2014] Zolnerciks, J.K.; Akkaya, B.G.; Snippe, M.; Chiba, P.; Seelig, A.; Linton, K.J. The Q loops of the human multidrug resistance transporter ABCB1 are necessary to couple drug binding to the ATP catalytic cycle (2014), FASEB J., 28, 4335-4346.
[Li 2014] Li, W.; Sharma, M.; Kaur, P. The DrrAB efflux system of Streptomyces peucetius is a multidrug transporter of broad substrate specificity (2014), J. Biol. Chem., 289, 12633-12646.
[Chan 2012] Chan, K.F.; Wong, I.L.; Kan, J.W.; Yan, C.S.; Chow, L.M.; Chan, T.H. Amine linked flavonoid dimers as modulators for P-glycoprotein-based multidrug resistance: structure-activity relationship and mechanism of modulation (2012), J. Med. Chem., 55, 1999-2014.
[Ebert 2012] Ebert, S.P.; Wetzel, B.; Myette, R.L.; Conseil, G.; Cole, S.P.; Sawada, G.A.; Loo, T.W.; Bartlett, M.C.; Clarke, D.M.; Detty, M.R. Chalcogenopyrylium compounds as modulators of the ATP-binding cassette transporters P-glycoprotein (P-gp/ABCB1) and multidrug resistance protein 1 (MRP1/ABCC1) (2012), J. Med. Chem., 55, 4683-4699.
[Jin 2012] Jin, M.S.; Oldham, M.L.; Zhang, Q.; Chen, J. Crystal structure of the multidrug transporter P-glycoprotein from Caenorhabditis elegans (2012), Nature, 490, 566-569.
[Campos 2013] Campos, M.C.; Castro-Pinto, D.B.; Ribeiro, G.A.; Berredo-Pinho, M.M.; Gomes, L.H.; da Silva Bellieny, M.S.; Goulart, C.M.; Echevarria, A.; Leon, L.L. P-glycoprotein efflux pump plays an important role in Trypanosoma cruzi drug resistance (2013), Parasitol. Res., 112, 2341-2351.
[Meyer 2013] Meyer, M.R.; Orschiedt, T.; Maurer, H.H. Michaelis-Menten kinetic analysis of drugs of abuse to estimate their affinity to human P-glycoprotein (2013), Toxicol. Lett., 217, 137-142.
[Huerlimann 2016] Huerlimann, L.M.; Corradi, V.; Hohl, M.; Bloemberg, G.V.; Tieleman, D.P.; Seeger, M.A. The heterodimeric ABC transporter EfrCD mediates multidrug efflux in Enterococcus faecalis (2016), Antimicrob. Agents Chemother., 60, 5400-5411 .
[Revalde 2015] Revalde, J.; Li, Y.; Hawkins, B.; Rosengren, R.; Paxton, J. Heterocyclic cyclohexanone monocarbonyl analogs of curcumin can inhibit the activity of ATP-binding cassette transporters in cancer multidrug resistance (2015), Biochem. Pharmacol., 93, 305-317 .
[Horsey 2016] Horsey, A.J.; Cox, M.H.; Sarwat, S.; Kerr, I.D. The multidrug transporter ABCG2 still more questions than answers (2016), Biochem. Soc. Trans., 44, 824-830 .
[Chen 2016] Chen, Z.; Shi, T.; Zhang, L.; Zhu, P.; Deng, M.; Huang, C.; Hu, T.; Jiang, L.; Li, J. Mammalian drug efflux transporters of the ATP binding cassette (ABC) family in multidrug resistance A review of the past decade (2016), Cancer Lett., 370, 153-164 .
[Johnson 2017] Johnson, Z.L.; Chen, J. Structural basis of substrate recognition by the multidrug resistance protein MRP1 (2017), Cell, 168, 1075-1085 .
[Arana 2017] Arana, M.R.; Altenberg, G. ATP-binding cassette exporters structure and mechanism with a focus on P-glycoprotein and MRP1 (2017), Curr. Med. Chem., 25, 1-17 .
[Beretta 2017] Beretta, G.L.; Cassinelli, G.; Pennati, M.; Zuco, V.; Gatti, L. Overcoming ABC transporter-mediated multidrug resistance The dual role of tyrosine kinase inhibitors as multitargeting agents (2017), Eur. J. Med. Chem., 142, 271-289 .
[Dou 2016] Dou, W.; Zhu, J.; Wang, T.; Wang, W.; Li, H.; Chen, X.; Guan, W. Mutations of charged amino acids at the cytoplasmic end of transmembrane helix 2 affect transport activity of the budding yeast multidrug resistance protein Pdr5p (2016), FEMS Yeast Res., 16, pii: fow031 .
[Pan 2016] Pan, X.; Mei, H.; Qu, S.; Huang, S.; Sun, J.; Yang, L.; Chen, H. Prediction and characterization of P-glycoprotein substrates potentially bound to different sites by emerging chemical pattern and hierarchical cluster analysis (2016), Int. J. Pharm., 502, 61-69 .
[Esser 2017] Esser, L.; Zhou, F.; Pluchino, K.M.; Shiloach, J.; Ma, J.; Tang, W.K.; Gutierrez, C.; Zhang, A.; Shukla, S.; Madigan, J.P.; Zhou, T.; Kwong, P.D.; Ambudkar, S.V.; Gottesman, M.M.; Xia, D. Structures of the multidrug transporter P-glycoprotein reveal asymmetric ATP binding and the mechanism of polyspecificity (2017), J. Biol. Chem., 292, 446-461 .
[Enright 2018] Enright, E.F.; Govindarajan, K.; Darrer, R.; MacSharry, J.; Joyce, S.A.; Gahan, C.G.M. Gut microbiota-mediated bile acid transformations alter the cellular response to multidrug resistant transporter substrates in vitro focus on P-glycoprotein (2018), Mol. Pharm., 15, 5711-5727 .
[Dai 2017a] Dai, F.; Yoo, W.G.; Lee, J.Y.; Lu, Y.; Pak, J.H.; Sohn, W.M.; Hong, S.J. Multidrug resistance-associated protein 4 is a bile transporter of Clonorchis sinensis simulated by in silico docking (2017), Parasit. Vectors, 10, 578 .
[Orelle 2018] Orelle, C.; Durmort, C.; Mathieu, K.; Duchene, B.; Aros, S.; Fenaille, F.; Andre, F.; Junot, C.; Vernet, T.; Jault, J.M. A multidrug ABC transporter with a taste for GTP (2018), Sci. Rep., 8, 2309 .
[Tocchetti 2016] Tocchetti, G.N.; Rigalli, J.P.; Arana, M.R.; Villanueva, S.S.M.; Mottino, A.D. Modulation of expression and activity of intestinal multidrug resistance-associated protein 2 by xenobiotics (2016), Toxicol. Appl. Pharmacol., 303, 45-57 .